Riboflavin biosynthesis in Desulforudis audaxviator (strain MP104C)

Class: Cofactor biosynthesis

Sub-pathway: riboflavin from 2-hydroxy-3-oxobutyl phosphate and 5-amino-6-(D-ribitylamino)uracil
Step 1 of 2: 6,7-dimethyl-8-ribityllumazine synthase, gene ribH (Daud_0626), UniProt B1I2D4, EC 2.5.1.78
  (2S)-2-hydroxy-3-oxobutyl phosphate + 5-amino-6-(D-ribitylamino)uracil = 6,7-dimethyl-8-(1-D-ribityl)lumazine + phosphate + 2 H2O + H(+) [RHEA:26152]
  Function: Catalyzes the formation of 6,7-dimethyl-8-ribityllumazine by condensation of 5-amino-6-(D-ribitylamino)uracil with 3,4-dihydroxy-2-butanone 4-phosphate. This is the penultimate step in the biosynthesis of riboflavin.
  Evidence for the pathway: by sequence model
